Cancer signaling pathways affected within the tumor
Evolution of an adenocarcinoma in response to selection by targeted kinase inhibitors. Steven JM Jones, et al. Genome Biol. 2010;11(8):R82-R82. PMC2945784, F2

Cancer signaling pathways affected within the tumor. (a) Pre-treatment: overall, the down-regulation of PTEN and up-regulation of the RET signaling pathway appear to be driving tumor proliferation. Increased signaling independent of EGFR is consistent with the observed erlotinib insensitivity of the tumor. (b) Post-versus pre-treatment: after treatment with the RET inhibitors sunitinib and sorafenib, there is a marked increase in the signaling of pathway constituents, increasing tumor proliferation. Black and red pathway arrows represent activation and inhibition, respectively. Dotted arrows represent indirect interactions. The number of arrows denoting significantly over- or under-expressed genes are quantified using fold change of tumor versus compendium in (a), and primary tumor versus the tumor recurrence in (b): 1 arrow is FC ≥2; 2 arrows is FC ≥10; and 3 arrows is FC ≥50. CNV, copy number variation.

Automatic matches of the figure's words to Homo sapiens gene names (unchecked): PDGFA, PDGFB, NRTN, EGF, EGFR, RET, PTEN, SOS1, PDPK1, HRAS, AKT2, NKX3-1, AKT1, RAF1, MTOR, RPTOR, TP53, EIF4E, RB1, GFRA1, SOST
